Stereoselective Binding of Trans-(±)-Kusunokinin and Cis-(±)-Kusunokinin Isomers to CSF1R
Potential Stereoselective Binding of Trans-(±)-Kusunokinin and Cis-(±)-Kusunokinin Isomers to CSF1R. Chompunud Chompunud Na Ayudhya, et al. Molecules. 2022 Jul;27(13):4194. PMC9268608, F11

Top 12 candidate proteins of four kusunokinin isomers (red underlines) in the breast cancer progression pathway. Trans-(−)-kusunokinin showed best binding to CSF1R while trans-(+)-kusunokinin and the two cis-isomers possibly targeted AKR1B1.

Automatic matches of the figure's words to Homo sapiens gene names (unchecked): STAT3, JAK3, CSF1, CCND1, IL34, CDC25A, CSF1R, EGF, EGFR, CDK2, MT-CO2, AKR1B1
Automatic matches of the figure's words to Mus musculus gene names (unchecked): Stat3, Jak3, Csf1, Ccnd1, Il34, Cdc25a, Csf1r, Egf, Egfr, Cdk2, ras, mt-Co2, Akr1b1
